TIM50 (SGD:S000005984)
Organism: Saccharomyces cerevisiae S288C
Type: Gene Ontology causal activity model

Annotated activities:
- TIM50 acts in regulation of mitochondrial membrane permeability [direct assay: PMID 16763150]
- TIM50 acts in protein import into mitochondrial matrix [mutant phenotype: PMID 12437925]
- TIM50 has obsolete mitochondrion targeting sequence binding [direct assay: PMID 18418384]
Other statements:
- TIM50 (contributes to transmembrane protein transporter activity) [mutant phenotype: PMID 16763150]
- TIM50 (located in mitochondrion) [high throughput direct assay: PMID 24769239]
- TIM50 (part of TIM23 mitochondrial import inner membrane translocase complex) [direct assay: PMID 12437924]